CellML model: Fast_Twitch

Publication: PMID 18080210

This cellML model is known to run in PCEnv (0.4), COR and JSim to to recreate the published results. The units have been checked and they are consistent in as much as they are known to be equivalent. This particular version of the CellML model represents fast twitch muscle.
Fixed the units such that the model now runs in JSIM without the programme having to carry out any unit modifications.

Component wal_environment
  values: C_m = 1 microF per cm2, gam = 4.8, R_a = 150 ohm cm2, tsi = 1e-06 centi metre, tsi2 = 0.0025 centi metre, tsi3 = 0.0005 centi metre, FF = 96485 C per mol, tau_K = 350 millisecond, tau_Na = 350 millisecond, f_T = 0.0032, tau_K2 = 21875 millisecond, tau_Na2 = 21875 millisecond, I_K_rest = 1.02 microA per cm2, I_Na_rest = -1.29 microA per cm2, alpha_h_bar = 0.0081 per millisecond, alpha_m_bar = 0.288 per millisecond per millivolt, alpha_n_bar = 0.0131 per millisecond per millivolt, beta_h_bar = 4.38 per millisecond, beta_m_bar = 1.38 per millisecond, beta_n_bar = 0.067 per millisecond, V_m = -46 millivolt, V_n = -40 millivolt, V_h = -45 millivolt, V_a = 70 millivolt, V_S_inf = -78 millivolt, V_h_K_inf = -40 millivolt, A_a = 150 millivolt, A_S_inf = 5.8 millivolt, A_h_K_inf = 7.5 millivolt, K_alpha_h = 14.7 millivolt, K_beta_h = 9 millivolt, K_alpha_m = 10 millivolt, K_alpha_n = 7 millivolt, K_beta_m = 18 millivolt, K_beta_n = 40 millivolt, RR = 8314.41 milliJ per degreeK per mol, TT = 293 degreeK, g_Cl_bar = 19.65 milliS per cm2, g_K_bar = 64.8 milliS per cm2, g_Na_bar = 804 milliS per cm2, G_K = 11.1 milliS per cm2, del = 0.4, K_K = 950 milliM2, K_S = 1 milliM2, K_m_K = 1 milliM, K_m_Na = 13 milliM, S_i = 10 milliM, J_NaK_bar = 0.00175 micro mol per cm2 per second, V_tau = 90 millivolt, vS = -79.0003 millivolt, vT = -79.0003 millivolt, K_t = 10.5816 milliM, K_i = 150.689 milliM, K_e = 6.88141 milliM, Na_i = 9.75289 milliM, Na_t = 142.897 milliM, Na_e = 147.577 milliM, eta_Cl = 0.1, eta_IR = 1, eta_DR = 0.45, eta_Na = 0.1, eta_NaK = 0.1, stim_start = 0 millisecond, stim_end = 30000 millisecond, stim_period = 1000 millisecond, stim_duration = 0.5 millisecond, stim_amplitude = 150 microA per cm2, theta = 1
  I_T = 1000 / 1 * (vS - vT) / R_a
  d(vS)/dtime = (-(I_ionic_s + I_T)) / C_m
  d(vT)/dtime = (-(I_ionic_t - I_T / gam)) / C_m
  I_ionic_s = I_Cl + I_IR + I_DR + I_Na + I_NaK + theta * (I_Ca + I_bCa + I_NaCa + I_pCa) + -I_HH
  I_ionic_t = I_Cl_t + I_IR_t + I_DR_t + I_Na_t + I_NaK_t + I_Ca_t + I_bCa_t + I_NaCa_t + I_pCa_t
  d(K_i)/dtime = 1 * ((-f_T) * (I_IR_t + I_DR_t + I_K_rest + (-2) * I_NaK_t) / (1000 / 1 * FF * tsi) - (I_IR + I_DR + I_K_rest + (-2) * I_NaK) / (1000 / 1 * FF * tsi2))
  d(K_t)/dtime = 1 * ((I_IR_t + I_DR_t + I_K_rest + (-2) * I_NaK_t) / (1000 / 1 * FF * tsi) - (K_t - K_e) / tau_K)
  d(K_e)/dtime = 1 * ((I_IR + I_DR + I_K_rest + (-2) * I_NaK) / (1000 / 1 * FF * tsi3) + (K_t - K_e) / tau_K2)
  d(Na_i)/dtime = (-f_T) * (I_Na_t + I_Na_rest + 3 * I_NaK_t) / (1000 / 1 * FF * tsi) - (I_Na + I_Na_rest + 3 * I_NaK) / (1000 / 1 * FF * tsi2)
  d(Na_t)/dtime = (I_Na_t + I_Na_rest + 3 * I_NaK_t) / (1000 / 1 * FF * tsi) - (Na_t - Na_e) / tau_Na
  d(Na_e)/dtime = (I_Na + I_Na_rest + 3 * I_NaK) / (1000 / 1 * FF * tsi3) + (Na_t - Na_e) / tau_Na2
  E_K = RR * TT / FF * ln(K_e / K_i)
  E_K_t = RR * TT / FF * ln(K_t / K_i)
  Cl_i = 156.5 / (5 + exp((-FF) * E_K / (RR * TT)))
  Cl_o = 156.5 - 5 * Cl_i
  Cl_i_t = 156.5 / (5 + exp((-FF) * E_K_t / (RR * TT)))
  Cl_o_t = 156.5 - 5 * Cl_i_t
  J_K = vS * (K_i - K_e * exp((-1) * FF * vS / (RR * TT))) / (1 - exp((-1) * FF * vS / (RR * TT)))
  J_K_t = vT * (K_i - K_t * exp((-1) * FF * vT / (RR * TT))) / (1 - exp((-1) * FF * vT / (RR * TT)))
  I_HH = {stim_amplitude if time >= stim_start and time <= stim_end and time - stim_start - floor((time - stim_start) / stim_period) * stim_period <= stim_duration; otherwise 0}
Component sarco_Cl_channel
  a = 1 / (1 + exp((vS - V_a) / A_a))
  J_Cl = vS * (Cl_i - Cl_o * exp(FF * vS / (RR * TT))) / (1 - exp(FF * vS / (RR * TT)))
  g_Cl = g_Cl_bar * a^4
  I_Cl = g_Cl * J_Cl / 45
Component sarco_IR_channel
  K_R = K_e * exp((-del) * E_K * FF / (RR * TT))
  g_IR_bar = G_K * K_R^2 / (K_K + K_R^2)
  y = 1 - (1 + K_S * (1 + K_R^2 / K_K) / (S_i^2 * exp(2 * (1 - del) * vS * FF / (RR * TT))))^(-1)
  g_IR = g_IR_bar * y
  Piecewise_Val = {1 if J_K > 0; otherwise 0}
  I_IR = g_IR * Piecewise_Val * J_K / 50
Component sarco_DR_channel
  values: n = 0.0108662, h_K = 0.993341
  alpha_n = alpha_n_bar * (vS - V_n) / (1 - exp((-(vS - V_n)) / K_alpha_n))
  beta_n = beta_n_bar * exp((-(vS - V_n)) / K_beta_n)
  h_K_inf = 1 / (1 + exp((vS - V_h_K_inf) / A_h_K_inf))
  tau_h_K = 1000 * exp((-(vS + 40)) / 25.75)
  d(n)/dtime = alpha_n * (1 - n) - beta_n * n
  d(h_K)/dtime = (h_K_inf - h_K) / tau_h_K
  g_DR = g_K_bar * n^4 * h_K
  I_DR = g_DR * J_K / 50
Component sarco_Na_channel
  values: m = 0.0404593, h = 0.455227, S = 0.540784
  alpha_h = alpha_h_bar * exp((-(vS - V_h)) / K_alpha_h)
  beta_h = beta_h_bar / (1 + exp((-(vS - V_h)) / K_beta_h))
  alpha_m = alpha_m_bar * (vS - V_m) / (1 - exp((-(vS - V_m)) / K_alpha_m))
  beta_m = beta_m_bar * exp((-(vS - V_m)) / K_beta_m)
  S_inf = 1 / (1 + exp((vS - V_S_inf) / A_S_inf))
  tau_S = 8571 / (0.2 + 5.65 * ((vS + V_tau) / 100)^2)
  J_Na = vS * (Na_i - Na_e * exp((-1) * FF * vS / (RR * TT))) / (1 - exp((-1) * FF * vS / (RR * TT)))
  d(m)/dtime = alpha_m * (1 - m) - beta_m * m
  d(h)/dtime = alpha_h * (1 - h) - beta_h * h
  d(S)/dtime = (S_inf - S) / tau_S
  g_Na = g_Na_bar * m^3 * h * S
  I_Na = g_Na * J_Na / 75
Component sarco_NaK_channel
  sig = 1 / 7 * (exp(Na_e / 67.3) - 1)
  f1 = (1 + 0.12 * exp((-0.1) * vS * FF / (RR * TT)) + 0.04 * sig * exp((-vS) * FF / (RR * TT)))^(-1)
  I_NaK_bar = FF * J_NaK_bar / ((1 + K_m_K / K_e)^2 * (1 + K_m_Na / Na_i)^3)
  I_NaK = I_NaK_bar * f1
Component sarco_Ca_channel
  values: g_Ca0 = 0.05 milliS per cm2, E_Ca = 50 millivolt, d = 0.00804859, S = 70 millivolt
  d_infinity = 1 / (1 + exp((-24.6 - vS) / 11.3))
  tau_d = 80 * 1 / cosh((-0.031) * (vS + 37.1))
  alpha_d = d_infinity / tau_d
  beta_d = (1 - d_infinity) / tau_d
  d(d)/dtime = alpha_d * (1 - d) - beta_d * d
  f_inf = 1 / (1 + exp((vS + S) / 7))
  g_Ca = 1.25 * g_Ca0 * vS * 1 / (exp(0.117 * vS) - 1)
  I_Ca = g_Ca * d^2 * f_inf * (vS - E_Ca)
Component sarco_Ca_background
  values: g_bca = 0 milliS per cm2
  I_bCa = g_bca * (vS - E_Ca)
Component sarco_Na_Ca_exchanger
  values: k_NaCa = 1e-05 microA per cm2, n_NaCa = 3, d_NaCa = 0, gamma = 0.2, Ca_o = 2 milliM
  I_NaCa = k_NaCa * (exp(gamma * (n_NaCa - 2) * vS * FF / (RR * TT)) * Na_i^n_NaCa * Ca_o - exp((gamma - 1) * (n_NaCa - 2) * vS * FF / (RR * TT)) * Na_e^n_NaCa * Ca_2 / 1000) / ((1 + d_NaCa * (Ca_2 / 1000 * Na_e^n_NaCa + Ca_o * Na_i^n_NaCa)) * (1 + Ca_2 / (1000 * 0.0069)))
Component sarco_Ca_pump
  values: i_CaP_max = 0.009509 microA per cm2, k_CaP = 0.0002 milliM
  I_pCa = i_CaP_max * Ca_2 / 1000 / (Ca_2 / 1000 + k_CaP)
Component t_Cl_channel
  a_t = 1 / (1 + exp((vT - V_a) / A_a))
  J_Cl_t = vT * (Cl_i_t - Cl_o_t * exp(FF * vT / (RR * TT))) / (1 - exp(FF * vT / (RR * TT)))
  g_Cl_t = g_Cl_bar * a_t^4
  I_Cl_t = 0 * eta_Cl * g_Cl_t * J_Cl_t / 45
Component t_IR_channel
  K_R_t = K_t * exp((-del) * E_K_t * FF / (RR * TT))
  g_IR_bar_t = G_K * K_R_t^2 / (K_K + K_R_t^2)
  y_t = 1 - (1 + K_S * (1 + K_R_t^2 / K_K) / (S_i^2 * exp(2 * (1 - del) * vT * FF / (RR * TT))))^(-1)
  g_IR_t = g_IR_bar_t * y_t
  I_IR_t = 0 * eta_IR * g_IR_t * J_K_t / 50
Component t_DR_channel
  values: n_t = 0.0108662, h_K_t = 0.994514
  alpha_n_t = alpha_n_bar * (vT - V_n) / (1 - exp((-(vT - V_n)) / K_alpha_n))
  beta_n_t = beta_n_bar * exp((-(vT - V_n)) / K_beta_n)
  h_K_inf_t = 1 / (1 + exp((vT - V_h_K_inf) / A_h_K_inf))
  tau_h_K_t = 1 * exp((-(vT + 40)) / 25.75)
  d(n_t)/dtime = alpha_n_t * (1 - n_t) - beta_n_t * n_t
  d(h_K_t)/dtime = (h_K_inf_t - h_K_t) / tau_h_K_t
  g_DR_t = g_K_bar * n_t^4 * h_K_t
  I_DR_t = 0 * eta_DR * g_DR_t * J_K_t / 50
Component t_Na_channel
  values: m_t = 0.0404593, h_t = 0.455227, S_t = 0.541061
  alpha_h_t = alpha_h_bar * exp((-(vT - V_h)) / K_alpha_h)
  beta_h_t = beta_h_bar / (1 + exp((-(vT - V_h)) / K_beta_h))
  alpha_m_t = alpha_m_bar * (vT - V_m) / (1 - exp((-(vT - V_m)) / K_alpha_m))
  beta_m_t = beta_m_bar * exp((-(vT - V_m)) / K_beta_m)
  S_inf_t = 1 / (1 + exp((vT - V_S_inf) / A_S_inf))
  tau_S_t = 8571 / (0.2 + 5.65 * ((vT + V_tau) / 100)^2)
  J_Na_t = vT * (Na_i - Na_t * exp((-1) * FF * vT / (RR * TT))) / (1 - exp((-1) * FF * vT / (RR * TT)))
  d(m_t)/dtime = alpha_m_t * (1 - m_t) - beta_m_t * m_t
  d(h_t)/dtime = alpha_h_t * (1 - h_t) - beta_h_t * h_t
  d(S_t)/dtime = (S_inf_t - S_t) / tau_S_t
  g_Na_t = g_Na_bar * m_t^3 * h_t * S_t
  I_Na_t = 0 * eta_Na * g_Na_t * J_Na_t / 75
Component t_NaK_channel
  sig_t = 1 / 7 * (exp(Na_t / 67.3) - 1)
  f1_t = (1 + 0.12 * exp((-0.1) * vT * FF / (RR * TT)) + 0.04 * sig_t * exp((-vT) * FF / (RR * TT)))^(-1)
  I_NaK_bar_t = FF * J_NaK_bar / ((1 + K_m_K / K_t)^2 * (1 + K_m_Na / Na_i)^3)
  I_NaK_t = 0 * eta_NaK * I_NaK_bar_t * f1_t
Component t_Ca_channel
  values: g_Ca0_t = 0.05 milliS per cm2, E_Ca = 50 millivolt, d_t = 0.00804859
  d_t_infinity = 1 / (1 + exp((-24.6 - vT) / 11.3))
  tau_d_t = 80 * 1 / cosh((-0.031) * (vT + 37.1))
  alpha_d_t = d_t_infinity / tau_d_t
  beta_d_t = (1 - d_t_infinity) / tau_d_t
  d(d_t)/dtime = alpha_d_t * (1 - d_t) - beta_d_t * d_t
  g_Ca_t = g_Ca0_t * vT * 1 / (exp(0.117 * vT) - 1)
  I_Ca_t = 0 * g_Ca_t * d_t^2 * (vT - E_Ca)
Component t_Ca_background
  values: g_bca_t = 0.00025 milliS per cm2
  I_bCa_t = 0 * g_bca_t * (vT - E_Ca)
Component t_Na_Ca_exchanger
  values: k_NaCa = 1e-05 microA per cm2, n_NaCa = 3, d_NaCa = 0, gamma = 0.2, Ca_o = 2 milliM
  I_NaCa_t = 0 * k_NaCa * (exp(gamma * (n_NaCa - 2) * vT * FF / (RR * TT)) * Na_i^n_NaCa * Ca_o - exp((gamma - 1) * (n_NaCa - 2) * vT * FF / (RR * TT)) * Na_e^n_NaCa * Ca_1 / 1000) / ((1 + d_NaCa * (Ca_1 / 1000 * Na_e^n_NaCa + Ca_o * Na_i^n_NaCa)) * (1 + Ca_1 / (1000 * 0.0069)))
Component t_Ca_pump
  values: i_CaP_max = 0.009509 microA per cm2, k_CaP = 0.0002 milliM
  I_pCa_t = 0 * i_CaP_max * Ca_1 / 1000 / (Ca_1 / 1000 + k_CaP)
Component sternrios
  values: O_0 = 1.7247e-06, O_1 = 6.50408e-06, O_2 = 9.19792e-06, O_3 = 5.78111e-06, O_4 = 1.36259e-06, k_L = 0.002 per millisecond, k_Lm = 1000 per millisecond, f = 0.2, alpha1 = 0.2 per millisecond, K = 4.5 millivolt, Vbar = -20 millivolt, C_0 = 0.862349, C_1 = 0.130082, C_2 = 0.00735834, C_3 = 0.000184995, C_4 = 1.74411e-06
  k_C = 0.5 * alpha1 * exp((vT - Vbar) / (8 * K))
  k_Cm = 0.5 * alpha1 * exp((Vbar - vT) / (8 * K))
  d(C_0)/dtime = (-k_L) * C_0 + k_Lm * O_0 + (-4) * k_C * C_0 + k_Cm * C_1
  d(O_0)/dtime = k_L * C_0 + (-k_Lm) * O_0 + (-4) * k_C * O_0 / f + f * k_Cm * O_1
  d(C_1)/dtime = 4 * k_C * C_0 + (-k_Cm) * C_1 + (-k_L) * C_1 / f + f * k_Lm * O_1 + (-3) * k_C * C_1 + 2 * k_Cm * C_2
  d(O_1)/dtime = k_L * C_1 / f + (-k_Lm) * f * O_1 + 4 * k_C * O_0 / f + (-f) * k_Cm * O_1 + (-3) * k_C * O_1 / f + 2 * f * k_Cm * O_2
  d(C_2)/dtime = 3 * k_C * C_1 + (-2) * k_Cm * C_2 + (-k_L) * C_2 / f^2 + f^2 * k_Lm * O_2 + (-2) * k_C * C_2 + 3 * k_Cm * C_3
  d(O_2)/dtime = 3 * k_C * O_1 / f + (-2) * f * k_Cm * O_2 + k_L * C_2 / f^2 + (-k_Lm) * f^2 * O_2 + (-2) * k_C * O_2 / f + 3 * f * k_Cm * O_3
  d(C_3)/dtime = 2 * k_C * C_2 + (-3) * k_Cm * C_3 + (-k_L) * C_3 / f^3 + k_Lm * f^3 * O_3 + (-k_C) * C_3 + 4 * k_Cm * C_4
  d(O_3)/dtime = k_L * C_3 / f^3 + (-k_Lm) * f^3 * O_3 + 2 * k_C * O_2 / f + (-3) * k_Cm * f * O_3 + (-k_C) * O_3 / f + 4 * f * k_Cm * O_4
  d(C_4)/dtime = k_C * C_3 + (-4) * k_Cm * C_4 + (-k_L) * C_4 / f^4 + k_Lm * f^4 * O_4
  d(O_4)/dtime = k_C * O_3 / f + (-4) * f * k_Cm * O_4 + k_L * C_4 / f^4 + (-k_Lm) * f^4 * O_4
Component razumova
  values: nu_SR = 4.875 micromolar per millisecond micrometre3, K_SR = 1 micromolar, L_e = 2e-05 micrometre3 per millisecond, tau_R = 0.75 micrometre3 per millisecond, tau_SR_R = 0.75 micrometre3 per millisecond, L_x = 1.1 micrometre, R_R = 0.5 micrometre, SR_fract = 0.05, k_T_on = 0.04425 per micromolar per millisecond, k_T_off = 0.115 per millisecond, T_tot = 140 micromolar, k_P_on = 0.0417 per micromolar per millisecond, k_P_off = 0.0005 per millisecond, P_tot = 1500 micromolar, k_Mg_on = 3.3e-05 per micromolar per millisecond, k_Mg_off = 0.003 per millisecond, k_Cs_on = 4e-06 per micromolar per millisecond, k_Cs_off = 0.005 per millisecond, Cs_tot = 31000 micromolar, k_CATP_on = 0.15 per micromolar per millisecond, k_CATP_off = 30 per millisecond, k_MATP_on = 0.0015 per micromolar per millisecond, k_MATP_off = 0.15 per millisecond, tau_ATP = 0.375 micrometre3 per millisecond, tau_Mg = 1.5 micrometre3 per millisecond, k_0_on = 0 per millisecond, k_0_off = 0.15 per millisecond, k_Ca_on = 0.15 per millisecond, k_Ca_off = 0.05 per millisecond, f_o = 1.5 per millisecond, f_p = 15 per millisecond, h_o = 0.24 per millisecond, h_p = 0.18 per millisecond, g_o = 0.12 per millisecond, b_p = 2.867e-05 per millisecond, k_p = 3.62e-06 micrometre3 per millisecond, A_p = 1 per milliM3 per millisecond, B_p = 0.0001 per milliM2 per millisecond, PP = 6 milliM2, Ca_1 = 0.119664 micromolar, Ca_SR1 = 88.0809 micromolar, Ca_2 = 0.0275893 micromolar, Ca_SR2 = 88.2531 micromolar, Ca_T_2 = 1.46721 micromolar, Ca_P1 = 754.46 micromolar, Ca_P2 = 283.781 micromolar, Mg_P1 = 669.949 micromolar, Mg_P2 = 1092.91 micromolar, Ca_Cs1 = 2040.58 micromolar, Ca_Cs2 = 2044.31 micromolar, Ca_ATP1 = 0.284464 micromolar, Ca_ATP2 = 0.124308 micromolar, Mg_ATP1 = 7116.6 micromolar, Mg_ATP2 = 7116.61 micromolar, ATP1 = 883.111 micromolar, ATP2 = 883.267 micromolar, Mg1 = 805.716 micromolar, Mg2 = 805.715 micromolar, Ca_CaT2 = 0.00816417 micromolar, D_0 = 0.00245457 micromolar, D_1 = 0.00322766 micromolar, D_2 = 0.00744586 micromolar, A_1 = 0.000739851 micromolar, A_2 = 0.000591881 micromolar, P = 0.00250259 milliM, P_SR = 0.00250733 milliM, P_C_SR = 2.88139e-320 milliM, i2 = 300 micrometre3 per millisecond
  V_o = 0.95 * L_x * pi * R_R^2
  V_1 = 0.01 * V_o
  V_2 = 0.99 * V_o
  V_SR = SR_fract * L_x * pi * R_R^2
  V_SR1 = 0.01 * V_SR
  V_SR2 = 0.99 * V_SR
  T_0 = T_tot + -Ca_T_2 + -Ca_CaT2 + -D_0 + -D_1 + -D_2 + -A_1 + -A_2
  d(Ca_1)/dtime = i2 * (O_0 + O_1 + O_2 + O_3 + O_4) * (Ca_SR1 - Ca_1) / V_1 - nu_SR * Ca_1 / (Ca_1 + K_SR) / V_1 + L_e * (Ca_SR1 - Ca_1) / V_1 + (-tau_R) * (Ca_1 - Ca_2) / V_1 + -(k_P_on * Ca_1 * (P_tot + -Ca_P1 + -Mg_P1) + (-k_P_off) * Ca_P1) + -(k_CATP_on * Ca_1 * ATP1 + (-k_CATP_off) * Ca_ATP1) + (I_Ca_t + I_bCa_t + I_pCa_t + (-2) * I_NaCa_t) / (FF * tsi)
  d(Ca_SR1)/dtime = (-i2) * (O_0 + O_1 + O_2 + O_3 + O_4) * (Ca_SR1 - Ca_1) / V_SR1 + nu_SR * Ca_1 / (Ca_1 + K_SR) / V_SR1 + (-L_e) * (Ca_SR1 - Ca_1) / V_SR1 + (-tau_SR_R) * (Ca_SR1 - Ca_SR2) / V_SR1 + -(k_Cs_on * Ca_SR1 * (Cs_tot - Ca_Cs1) + (-k_Cs_off) * Ca_Cs1)
  d(Ca_2)/dtime = (-nu_SR) * Ca_2 / (Ca_2 + K_SR) / V_2 + L_e * (Ca_SR2 + -Ca_2) / V_2 + tau_R * (Ca_1 - Ca_2) / V_2 + -(k_T_on * Ca_2 * T_0 + (-k_T_off) * Ca_T_2 + k_T_on * Ca_2 * Ca_T_2 + (-k_T_off) * Ca_CaT2 + k_T_on * Ca_2 * D_0 + (-k_T_off) * D_1 + k_T_on * Ca_2 * D_1 + (-k_T_off) * D_2) + -(k_P_on * Ca_2 * (P_tot + -Ca_P2 + -Mg_P2) + (-k_P_off) * Ca_P2) + -(k_CATP_on * Ca_2 * ATP2 + (-k_CATP_off) * Ca_ATP2) + (-f_T) * (I_Ca_t + I_bCa_t + I_pCa_t + (-2) * I_NaCa_t) / (FF * tsi) - (I_Ca + I_bCa + I_pCa + (-2) * I_NaCa) / (FF * tsi2)
  Piecewise_Val_1 = {1 if P_SR * 0.001 / 1 * Ca_SR2 - PP > 0; otherwise 0}
  Piecewise_Val_2 = {1 if PP - P_SR * 0.001 / 1 * Ca_SR2 > 0; otherwise 0}
  d(Ca_SR2)/dtime = nu_SR * Ca_2 / (Ca_2 + K_SR) / V_SR2 + (-L_e) * (Ca_SR2 + -Ca_2) / V_SR2 + tau_SR_R * (Ca_SR1 + -Ca_SR2) / V_SR2 + -(k_Cs_on * Ca_SR2 * (Cs_tot + -Ca_Cs2) + (-k_Cs_off) * Ca_Cs2) - 1000 / 1 * (A_p * (P_SR * 0.001 / 1 * Ca_SR2 - PP) * Piecewise_Val_1 * 0.001 / 1 * P_SR * Ca_SR2 - B_p * P_C_SR * (PP - P_SR * 0.001 / 1 * Ca_SR2) * Piecewise_Val_2)
  d(Ca_T_2)/dtime = k_T_on * Ca_2 * T_0 + (-k_T_off) * Ca_T_2 + (-k_T_on) * Ca_2 * Ca_T_2 + k_T_off * Ca_CaT2 + (-k_0_on) * Ca_T_2 + k_0_off * D_1
  d(Ca_P1)/dtime = k_P_on * Ca_1 * (P_tot + -Ca_P1 + -Mg_P1) + (-k_P_off) * Ca_P1
  d(Ca_P2)/dtime = k_P_on * Ca_2 * (P_tot + -Ca_P2 + -Mg_P2) + (-k_P_off) * Ca_P2
  d(Mg_P1)/dtime = k_Mg_on * (P_tot + -Ca_P1 + -Mg_P1) * Mg1 + (-k_Mg_off) * Mg_P1
  d(Mg_P2)/dtime = k_Mg_on * (P_tot + -Ca_P2 + -Mg_P2) * Mg2 + (-k_Mg_off) * Mg_P2
  d(Ca_Cs1)/dtime = k_Cs_on * Ca_SR1 * (Cs_tot + -Ca_Cs1) + (-k_Cs_off) * Ca_Cs1
  d(Ca_Cs2)/dtime = k_Cs_on * Ca_SR2 * (Cs_tot + -Ca_Cs2) + (-k_Cs_off) * Ca_Cs2
  d(Ca_ATP1)/dtime = k_CATP_on * Ca_1 * ATP1 + (-k_CATP_off) * Ca_ATP1 + (-tau_ATP) * (Ca_ATP1 + -Ca_ATP2) / V_1
  d(Ca_ATP2)/dtime = k_CATP_on * Ca_2 * ATP2 + (-k_CATP_off) * Ca_ATP2 + tau_ATP * (Ca_ATP1 + -Ca_ATP2) / V_2
  d(Mg_ATP1)/dtime = k_MATP_on * Mg1 * ATP1 + (-k_MATP_off) * Mg_ATP1 + (-tau_ATP) * (Mg_ATP1 + -Mg_ATP2) / V_1
  d(Mg_ATP2)/dtime = k_MATP_on * Mg2 * ATP2 + (-k_MATP_off) * Mg_ATP2 + tau_ATP * (Mg_ATP1 + -Mg_ATP2) / V_2
  d(ATP1)/dtime = -(k_CATP_on * Ca_1 * ATP1 + (-k_CATP_off) * Ca_ATP1) + -(k_MATP_on * Mg1 * ATP1 + (-k_MATP_off) * Mg_ATP1) + (-tau_ATP) * (ATP1 + -ATP2) / V_1
  d(ATP2)/dtime = -(k_CATP_on * Ca_2 * ATP2 + (-k_CATP_off) * Ca_ATP2) + -(k_MATP_on * Mg2 * ATP2 + (-k_MATP_off) * Mg_ATP2) + tau_ATP * (ATP1 + -ATP2) / V_2
  d(Mg1)/dtime = -(k_Mg_on * (P_tot + -Ca_P1 + -Mg_P1) * Mg1 + (-k_Mg_off) * Mg_P1) + -(k_MATP_on * Mg1 * ATP1 + (-k_MATP_off) * Mg_ATP1) + (-tau_Mg) * (Mg1 + -Mg2) / V_1
  d(Mg2)/dtime = -(k_Mg_on * (P_tot + -Ca_P2 + -Mg_P2) * Mg2 + (-k_Mg_off) * Mg_P2) + -(k_MATP_on * Mg2 * ATP2 + (-k_MATP_off) * Mg_ATP2) + tau_Mg * (Mg1 + -Mg2) / V_2
  d(Ca_CaT2)/dtime = k_T_on * Ca_2 * Ca_T_2 + (-k_T_off) * Ca_CaT2 + (-k_Ca_on) * Ca_CaT2 + k_Ca_off * D_2
  d(D_0)/dtime = (-k_T_on) * Ca_2 * D_0 + k_T_off * D_1 + k_0_on * T_0 + (-k_0_off) * D_0
  d(D_1)/dtime = k_T_on * Ca_2 * D_0 + (-k_T_off) * D_1 + k_0_on * Ca_T_2 + (-k_0_off) * D_1 + (-k_T_on) * Ca_2 * D_1 + k_T_off * D_2
  d(D_2)/dtime = k_T_on * Ca_2 * D_1 + (-k_T_off) * D_2 + k_Ca_on * Ca_CaT2 + (-k_Ca_off) * D_2 + (-f_o) * D_2 + f_p * A_1 + g_o * A_2
  d(A_1)/dtime = f_o * D_2 + (-f_p) * A_1 + h_p * A_2 + (-h_o) * A_1
  d(A_2)/dtime = (-h_p) * A_2 + h_o * A_1 + (-g_o) * A_2
  d(P)/dtime = 0.001 / 1 * (h_o * A_1 - h_p * A_2) + (-1) * b_p * P + (-1) * k_p * (P - P_SR) / V_2
  d(P_SR)/dtime = k_p * (P - P_SR) / V_SR2 - 1 * (A_p * (P_SR * 0.001 / 1 * Ca_SR2 - PP) * Piecewise_Val_1 * 0.001 / 1 * P_SR * Ca_SR2 - B_p * P_C_SR * (PP - P_SR * 0.001 / 1 * Ca_SR2) * Piecewise_Val_2)
  d(P_C_SR)/dtime = 1 * (A_p * (P_SR * 0.001 / 1 * Ca_SR2 - PP) * Piecewise_Val_1 * 0.001 / 1 * P_SR * Ca_SR2 - B_p * P_C_SR * (PP - P_SR * 0.001 / 1 * Ca_SR2) * Piecewise_Val_2)